# (3R)-3-hydroxybutanoyl-CoA hydro-lyase
KEGG reaction R03027

## Equation
(R)-3-Hydroxybutanoyl-CoA <=> Crotonoyl-CoA + H2O

## Compounds
* H2O (C00001, H2O)
* Crotonoyl-CoA (C00877, C25H40N7O17P3S)
* (R)-3-Hydroxybutanoyl-CoA (C03561, C25H42N7O18P3S)

## Substrate-product pairs
* Crotonoyl-CoA / (R)-3-Hydroxybutanoyl-CoA (RC00831)

## Pathways
* Glyoxylate and dicarboxylate metabolism (map00630)
* Butanoate metabolism (map00650)
* Metabolic pathways (map01100)
* Microbial metabolism in diverse environments (map01120)
* Carbon metabolism (map01200)

## Modules
* Ethylmalonyl pathway (M00373)

## Enzymes
* 3-hydroxybutyryl-CoA dehydratase (EC 4.2.1.55)

## Orthologs
* 3-hydroxybutyryl-CoA dehydratase (croR, K17865)

## Cross-references
* RHEA: 17852
